5'(3')-deoxyribonucleotidase, cytosolic type (NT5C, UniProt Q8TCD5)

Organism: Homo sapiens
Cofactors: Magnesium
EC: 3.1.3.-
Copies in the complex: 2

Reactions catalysed
Lamivudine-monophosphate + Uridine 5'-diphosphate => Lamivudine + Uridine triphosphate
Gemcitabine Monophosphate + Adenosine diphosphate => Gemcitabine + Adenosine triphosphate

Function
Dephosphorylates the 5' and 2'(3')-phosphates of deoxyribonucleotides, with a preference for dUMP and dTMP, intermediate activity towards dGMP, and low activity towards dCMP and dAMP.